tyrocidine biosynthetic gene cluster from Brevibacillus brevis NBRC 100599 (MIBiG BGC0000452)

Organism: Brevibacillus brevis NBRC 100599 (NCBI taxon 358681)
Biosynthetic class: NRPS, Type I
Locus: AP008955.1, positions 2867472-2916558
Annotation: completeness unknown, quality questionable.

Compounds
tyrocidine: C66H87N13O13, 1269.6546 Da; SMILES CC(C)C[C@H]1C(=O)N[C@@H](C(=O)N2CCC[C@H]2C(=O)N[C@H](C(=O)N[C@@H](C(=O)N[C@H](C(=O)N[C@H](C(=O)N[C@H](C(=O)N[C@H](C(=O)N[C@H](C(=O)N1)CCCN)C(C)C)CC3=CC=C(C=C3)O)CCC(=O)N)CC(=O)N)CC4=CC=CC=C4)CC5=CC=CC=C5)CC6=CC=CC=C6; bioactivity: antibacterial; database ids pubchem:16129635

Genes, in cluster order
BBR47_27790 (BAH43756.1; 554 aa, + strand): hypothetical protein
BBR47_27800 (BAH43757.1; 68 aa, + strand): putative truncated ABC transporter ATP-binding protein
BBR47_27810 (BAH43758.1; 189 aa, + strand): putative truncated ABC transporter ATP-binding protein
tyrS (BBR47_27820, BAH43759.1; 422 aa, + strand): tyrosyl-tRNA synthetase. EC 6.1.1.1
BBR47_27830 (BAH43760.1; 704 aa, - strand): hypothetical protein
BBR47_27840 (BAH43761.1; 121 aa, + strand): putative transcriptional regulator. predicted role: regulatory
BBR47_27850 (BAH43762.1; 396 aa, + strand): conserved hypothetical membrane protein. predicted role: transport
BBR47_27860 (BAH43763.1; 35 aa, + strand): hypothetical protein
tycA (BBR47_27870, BAH43764.1; 1092 aa, + strand): tyrocidine synthetase I. predicted role: biosynthetic; domain order AMP-binding - PCP - Epimerization - TIGR01720 - NRPS-COM_Cterm; EC 5.1.1.11
tycB (BBR47_27880, BAH43765.1; 3589 aa, + strand): tyrocidine synthetase II. predicted role: biosynthetic; domain order NRPS-COM_Nterm - Condensation_DCL - AMP-binding - PCP - Condensation_LCL - AMP-binding - PCP - Condensation_LCL - AMP-binding - PCP - Epimerization - TIGR01720; EC 5.1.1.11
tycC (BBR47_27890, BAH43766.1; 6487 aa, + strand): tyrocidine synthetase III. predicted role: biosynthetic; domain order NRPS-COM_Nterm - Condensation_DCL - AMP-binding - PCP - Condensation_LCL - AMP-binding - PCP - Condensation_LCL - AMP-binding - PCP - Condensation_LCL - AMP-binding - PCP - Condensation_LCL - AMP-binding - PCP - Condensation_LCL - AMP-binding - PCP - Thioesterase
tycD (BBR47_27900, BAH43767.1; 593 aa, + strand): ABC transporter ATP binding/permease protein. predicted role: transport
tycE (BBR47_27910, BAH43768.1; 583 aa, + strand): ABC transporter ATP-binding/permease protein. predicted role: transport
BBR47_27920 (BAH43769.1; 230 aa, + strand): probable 4'-phosphopantetheinyl transferase. predicted role: biosynthetic, additional; domain order ACPS; EC 2.7.8.-
tycF (BBR47_27930, BAH43770.1; 242 aa, + strand): putative type II thioesterase. predicted role: biosynthetic, additional; domain order Thioesterase; EC 3.1.2.-
BBR47_27940 (BAH43771.1; 527 aa, + strand): conserved hypothetical protein

Assembly line
Modules named Unk have no recorded position, so they may be out of order or listed twice.
Module Unk01 on tycA (NRPS type1): adenylation selecting phenylalanine [Structure-based inference; Sequence-based prediction]
Module Unk03 on tycB (NRPS type1): adenylation selecting proline [Structure-based inference; Sequence-based prediction]
Module Unk04 on tycB (NRPS type1): adenylation selecting phenylalanine [Structure-based inference; Sequence-based prediction]
Module Unk05 on tycB (NRPS type1): adenylation selecting phenylalanine [Structure-based inference; Sequence-based prediction]
Module Unk06 on tycC (NRPS type1): adenylation selecting asparagine [Structure-based inference; Sequence-based prediction]
Module Unk07 on tycC (NRPS type1): adenylation selecting asparagine
Module Unk08 on tycC (NRPS type1): adenylation selecting glutamine [Structure-based inference; Sequence-based prediction]
Module Unk09 on tycC (NRPS type1): adenylation selecting glutamine
Module Unk10 on tycC (NRPS type1): adenylation selecting tyrosine [Structure-based inference; Sequence-based prediction]
Module Unk11 on tycC (NRPS type1): adenylation selecting tyrosine
Module Unk12 on tycC (NRPS type1): adenylation selecting valine [Structure-based inference; Sequence-based prediction]
Module Unk13 on tycC (NRPS type1): adenylation selecting valine
Module Unk14 on tycC (NRPS type1): adenylation selecting ornithine [Structure-based inference; Sequence-based prediction]
Module Unk15 on tycC (NRPS type1): adenylation selecting ornithine
Module Unk16 on tycC (NRPS type1): adenylation selecting leucine [Structure-based inference; Sequence-based prediction]
Module Unk17 on tycC (NRPS type1): adenylation selecting leucine

References: PMID 29594558